BATF (basic leucine zipper transcription factor, ATF-like)
Signalling relations curated in SPIKE. Organism: Homo sapiens.

- Downstream: BATF inhibits (-) AP-1_I by physical interaction, acting on JUN [Echlin 2000, PMID 10777209] [Williams 2001, PMID 11466704] [Thornton 2006, PMID 16380965]
- Interacts with: ATF4 (IP) [PMID 16189514]; CEBPG (IP) [PMID 16189514]; DDIT3 (IP) [PMID 16189514]; NFIL3 (IP) [PMID 16189514]; FOS (IP) [PMID 16189514]; HLF (IP) [PMID 16189514]; SNAPC5 (IP) [PMID 16189514]; TEF (IP) [PMID 16189514]; JUNB (IP) [PMID 16189514]